Glycolysis in Shewanella baltica (strain OS223)

Class: Carbohydrate degradation

Sub-pathway: D-glyceraldehyde 3-phosphate and glycerone phosphate from D-glucose
Step 2 of 4: Glucose-6-phosphate isomerase, gene pgi (Sbal223_3246), UniProt B8EFD8, EC 5.3.1.9
  alpha-D-glucose 6-phosphate = beta-D-fructose 6-phosphate [RHEA:11816]
  Location: Cytoplasm
  Function: Catalyzes the reversible isomerization of glucose-6-phosphate to fructose-6-phosphate.
  Evidence for the pathway: by sequence model

Sub-pathway: pyruvate from D-glyceraldehyde 3-phosphate
Step 2 of 5: Phosphoglycerate kinase, gene pgk (Sbal223_3463), UniProt B8E5U4, EC 2.7.2.3
  (2R)-3-phosphoglycerate + ATP = (2R)-3-phospho-glyceroyl phosphate + ADP [RHEA:14801]
  Location: Cytoplasm
  Evidence for the pathway: by sequence model
Step 4 of 5: Enolase, gene eno (Sbal223_1237), UniProt B8E8T1, EC 4.2.1.11
  (2R)-2-phosphoglycerate = phosphoenolpyruvate + H2O [RHEA:10164]
  Cofactors: Mg(2+)
  Location: Cytoplasm. Secreted. Cell surface
  Evidence for the pathway: by sequence model
